SynGO synapse annotation of Ptprf
GO-CAM causal activity model. Organism: Rattus norvegicus.
Rationale: Splice inserts in the Ig domains of LAR, PTPδ, and PTPσ differentially regulate SALM5 binding. LAR-RPTPs mediate SALM5-dependent presynaptic differentiation.. Experimental description: Materials and Methods Mixed-culture assay Briefly, primary hippocampal neuron cultures at DIV 9/10 prepared from E18-19 rat hippocampi were cocultured with HEK293T cells. DNA constructs and antibodies For Myc tagging of SALMs, the epitope was inserted between aa 16 and 17 of mouse SALM3 and aa 19 and 20 of mouse SALM5, respectively, in pGW1 (British Biotechnology). The Myc epitope of SALM5-Ecto-pDis was replaced with stop codon to generate N-terminally HA-tagged soluble SALM5-Ecto. For LAR-IgFN14-Fc, Ig1-3 + FN1-4 of LAR (aa 1-699) were subcloned into pFc-N1 (modified pEGFP-N1 in which EGFP was replaced with human Fc). The following LAR-RPTP deletion variants were subcloned into pDisplay (Invitrogen): human LAR-Ig (aa 17-308), human LAR-Ig-A-B+ and LAR-Ig- A+B+ (aa 30-318), human PTPδ-Ig (aa 21-309), human PTPσ-Ig (aa 30-318). For LAR-Ig-Fc, the signal peptide of Ig-kappa and the Ig domains of LAR were subcloned into pFc-N1. Myc-SALM5 deletion variants were subcloned region into GW1: Myc-SALM5-ΔLRR (Δaa 20-285), Myc-SALM5-ΔIg (Δaa 299-364), Myc-SALM5-ΔFNIII (Δaa 408-495). Splice variants of the Ig domains of LAR-RPTPs were subcloned into pDisplay. Full-length mouse PTPσ, PTPδ, and LAR have been previously described: PTPσ-A-B--CFP, PTPσ-A+B--CFP, PTPσ-A-B+-CFP, PTPσ-A+B+-CFP33, PTPδ-A-B-, PTPδ-A+B-, PTPδ-A-B+, PTPδ-A+B+, LAR- A-B-, LAR- A+B-, LAR- A-B+, and LAR- A+B+ in pcDNA3 vector.

Annotated activities:
1. activity of Ptprf [PMID 27225731]
   part of: synaptic membrane adhesion (occurs in hippocampal formation) [PMID 27225731]

Gene products: Ptprf